4-(5-benzo(1,3)dioxol-5-yl-4-pyridin-2-yl-1H-imidazol-2-yl)benzamide (part 56 of 119)
Homo sapiens, Comparative Toxicogenomics Database, MeSH C459179

- [NOG protein co-treated with trichostatin A co-treated with dorsomorphin co-treated with 4-(5-benzo(1,3)dioxol-5-yl-4-pyridin-2-yl-1H-imidazol-2-yl)benzamide] results in decreased expression of KCNJ13 mRNA (PMID 27188386)
- [NOG protein co-treated with Valproic Acid co-treated with dorsomorphin co-treated with 4-(5-benzo(1,3)dioxol-5-yl-4-pyridin-2-yl-1H-imidazol-2-yl)benzamide] results in decreased expression of KCNJ13 mRNA (PMID 27188386)
- [NOG protein co-treated with Phenylmercuric Acetate co-treated with dorsomorphin co-treated with 4-(5-benzo(1,3)dioxol-5-yl-4-pyridin-2-yl-1H-imidazol-2-yl)benzamide] results in increased expression of KCNJ16 mRNA (PMID 27188386)
- [NOG protein co-treated with Phenylmercuric Acetate co-treated with dorsomorphin co-treated with 4-(5-benzo(1,3)dioxol-5-yl-4-pyridin-2-yl-1H-imidazol-2-yl)benzamide] results in increased expression of KCNJ2 mRNA (PMID 27188386)
- [NOG protein co-treated with Valproic Acid co-treated with dorsomorphin co-treated with 4-(5-benzo(1,3)dioxol-5-yl-4-pyridin-2-yl-1H-imidazol-2-yl)benzamide] results in decreased expression of KCNJ2 mRNA (PMID 27188386)
- [NOG protein co-treated with belinostat co-treated with dorsomorphin co-treated with 4-(5-benzo(1,3)dioxol-5-yl-4-pyridin-2-yl-1H-imidazol-2-yl)benzamide] results in decreased expression of KCNJ3 mRNA (PMID 27188386)
- [NOG protein co-treated with entinostat co-treated with dorsomorphin co-treated with 4-(5-benzo(1,3)dioxol-5-yl-4-pyridin-2-yl-1H-imidazol-2-yl)benzamide] results in decreased expression of KCNJ3 mRNA (PMID 27188386)
- [NOG protein co-treated with Panobinostat co-treated with dorsomorphin co-treated with 4-(5-benzo(1,3)dioxol-5-yl-4-pyridin-2-yl-1H-imidazol-2-yl)benzamide] results in decreased expression of KCNJ3 mRNA (PMID 27188386)
- [NOG protein co-treated with p-Chloromercuribenzoic Acid co-treated with dorsomorphin co-treated with 4-(5-benzo(1,3)dioxol-5-yl-4-pyridin-2-yl-1H-imidazol-2-yl)benzamide] results in decreased expression of KCNJ3 mRNA (PMID 27188386)
- [NOG protein co-treated with Phenylmercuric Acetate co-treated with dorsomorphin co-treated with 4-(5-benzo(1,3)dioxol-5-yl-4-pyridin-2-yl-1H-imidazol-2-yl)benzamide] results in decreased expression of KCNJ3 mRNA (PMID 27188386)
- [NOG protein co-treated with Phenylmercuric Acetate co-treated with dorsomorphin co-treated with 4-(5-benzo(1,3)dioxol-5-yl-4-pyridin-2-yl-1H-imidazol-2-yl)benzamide] results in decreased expression of KCNJ4 mRNA (PMID 27188386)
- [NOG protein co-treated with Valproic Acid co-treated with dorsomorphin co-treated with 4-(5-benzo(1,3)dioxol-5-yl-4-pyridin-2-yl-1H-imidazol-2-yl)benzamide] results in decreased expression of KCNJ4 mRNA (PMID 27188386)
- [NOG protein co-treated with Valproic Acid co-treated with dorsomorphin co-treated with 4-(5-benzo(1,3)dioxol-5-yl-4-pyridin-2-yl-1H-imidazol-2-yl)benzamide] results in increased expression of KCNJ8 mRNA (PMID 27188386)
- [NOG protein co-treated with entinostat co-treated with dorsomorphin co-treated with 4-(5-benzo(1,3)dioxol-5-yl-4-pyridin-2-yl-1H-imidazol-2-yl)benzamide] results in increased expression of KCNK1 mRNA (PMID 27188386)
- [NOG protein co-treated with mercuric bromide co-treated with dorsomorphin co-treated with 4-(5-benzo(1,3)dioxol-5-yl-4-pyridin-2-yl-1H-imidazol-2-yl)benzamide] results in increased expression of KCNK1 mRNA (PMID 27188386)
- [NOG protein co-treated with Panobinostat co-treated with dorsomorphin co-treated with 4-(5-benzo(1,3)dioxol-5-yl-4-pyridin-2-yl-1H-imidazol-2-yl)benzamide] results in increased expression of KCNK1 mRNA (PMID 27188386)
- [NOG protein co-treated with Phenylmercuric Acetate co-treated with dorsomorphin co-treated with 4-(5-benzo(1,3)dioxol-5-yl-4-pyridin-2-yl-1H-imidazol-2-yl)benzamide] results in increased expression of KCNK1 mRNA (PMID 27188386)
- [NOG protein co-treated with trichostatin A co-treated with dorsomorphin co-treated with 4-(5-benzo(1,3)dioxol-5-yl-4-pyridin-2-yl-1H-imidazol-2-yl)benzamide] results in increased expression of KCNK1 mRNA (PMID 27188386)
- [NOG protein co-treated with Valproic Acid co-treated with dorsomorphin co-treated with 4-(5-benzo(1,3)dioxol-5-yl-4-pyridin-2-yl-1H-imidazol-2-yl)benzamide] results in increased expression of KCNK1 mRNA (PMID 27188386)
- [NOG protein co-treated with entinostat co-treated with dorsomorphin co-treated with 4-(5-benzo(1,3)dioxol-5-yl-4-pyridin-2-yl-1H-imidazol-2-yl)benzamide] results in decreased expression of KCNK10 mRNA (PMID 27188386)
- [NOG protein co-treated with mercuric bromide co-treated with dorsomorphin co-treated with 4-(5-benzo(1,3)dioxol-5-yl-4-pyridin-2-yl-1H-imidazol-2-yl)benzamide] results in decreased expression of KCNK10 mRNA (PMID 27188386)
- [NOG protein co-treated with Panobinostat co-treated with dorsomorphin co-treated with 4-(5-benzo(1,3)dioxol-5-yl-4-pyridin-2-yl-1H-imidazol-2-yl)benzamide] results in decreased expression of KCNK10 mRNA (PMID 27188386)
- [NOG protein co-treated with p-Chloromercuribenzoic Acid co-treated with dorsomorphin co-treated with 4-(5-benzo(1,3)dioxol-5-yl-4-pyridin-2-yl-1H-imidazol-2-yl)benzamide] results in decreased expression of KCNK10 mRNA (PMID 27188386)
- [NOG protein co-treated with Phenylmercuric Acetate co-treated with dorsomorphin co-treated with 4-(5-benzo(1,3)dioxol-5-yl-4-pyridin-2-yl-1H-imidazol-2-yl)benzamide] results in decreased expression of KCNK10 mRNA (PMID 27188386)
- [NOG protein co-treated with trichostatin A co-treated with dorsomorphin co-treated with 4-(5-benzo(1,3)dioxol-5-yl-4-pyridin-2-yl-1H-imidazol-2-yl)benzamide] results in decreased expression of KCNK10 mRNA (PMID 27188386)
- [NOG protein co-treated with Valproic Acid co-treated with dorsomorphin co-treated with 4-(5-benzo(1,3)dioxol-5-yl-4-pyridin-2-yl-1H-imidazol-2-yl)benzamide] results in decreased expression of KCNK10 mRNA (PMID 27188386)
- [NOG protein co-treated with Phenylmercuric Acetate co-treated with dorsomorphin co-treated with 4-(5-benzo(1,3)dioxol-5-yl-4-pyridin-2-yl-1H-imidazol-2-yl)benzamide] results in decreased expression of KCNK12 mRNA (PMID 27188386)
- [NOG protein co-treated with trichostatin A co-treated with dorsomorphin co-treated with 4-(5-benzo(1,3)dioxol-5-yl-4-pyridin-2-yl-1H-imidazol-2-yl)benzamide] results in increased expression of KCNK5 mRNA (PMID 27188386)
- [NOG protein co-treated with Valproic Acid co-treated with dorsomorphin co-treated with 4-(5-benzo(1,3)dioxol-5-yl-4-pyridin-2-yl-1H-imidazol-2-yl)benzamide] results in increased expression of KCNK5 mRNA (PMID 27188386)
- [NOG protein co-treated with Vorinostat co-treated with dorsomorphin co-treated with 4-(5-benzo(1,3)dioxol-5-yl-4-pyridin-2-yl-1H-imidazol-2-yl)benzamide] results in increased expression of KCNK5 mRNA (PMID 27188386)
- [NOG protein co-treated with entinostat co-treated with dorsomorphin co-treated with 4-(5-benzo(1,3)dioxol-5-yl-4-pyridin-2-yl-1H-imidazol-2-yl)benzamide] results in increased expression of KCNK6 mRNA (PMID 27188386)
- [NOG protein co-treated with Valproic Acid co-treated with dorsomorphin co-treated with 4-(5-benzo(1,3)dioxol-5-yl-4-pyridin-2-yl-1H-imidazol-2-yl)benzamide] results in increased expression of KCNK6 mRNA (PMID 27188386)
- [NOG protein co-treated with Phenylmercuric Acetate co-treated with dorsomorphin co-treated with 4-(5-benzo(1,3)dioxol-5-yl-4-pyridin-2-yl-1H-imidazol-2-yl)benzamide] results in increased expression of KCNMB4 mRNA (PMID 27188386)
- [NOG protein co-treated with Valproic Acid co-treated with dorsomorphin co-treated with 4-(5-benzo(1,3)dioxol-5-yl-4-pyridin-2-yl-1H-imidazol-2-yl)benzamide] results in increased expression of KCNMB4 mRNA (PMID 27188386)
- [NOG protein co-treated with entinostat co-treated with dorsomorphin co-treated with 4-(5-benzo(1,3)dioxol-5-yl-4-pyridin-2-yl-1H-imidazol-2-yl)benzamide] results in increased expression of KCNN2 mRNA (PMID 27188386)
- [NOG protein co-treated with Phenylmercuric Acetate co-treated with dorsomorphin co-treated with 4-(5-benzo(1,3)dioxol-5-yl-4-pyridin-2-yl-1H-imidazol-2-yl)benzamide] results in decreased expression of KCNN2 mRNA (PMID 27188386)
- [NOG protein co-treated with Valproic Acid co-treated with dorsomorphin co-treated with 4-(5-benzo(1,3)dioxol-5-yl-4-pyridin-2-yl-1H-imidazol-2-yl)benzamide] results in increased expression of KCNN2 mRNA (PMID 27188386)
- [NOG protein co-treated with Panobinostat co-treated with dorsomorphin co-treated with 4-(5-benzo(1,3)dioxol-5-yl-4-pyridin-2-yl-1H-imidazol-2-yl)benzamide] results in decreased expression of KCNN3 mRNA (PMID 27188386)
- [NOG protein co-treated with Phenylmercuric Acetate co-treated with dorsomorphin co-treated with 4-(5-benzo(1,3)dioxol-5-yl-4-pyridin-2-yl-1H-imidazol-2-yl)benzamide] results in decreased expression of KCNN3 mRNA (PMID 27188386)
- [NOG protein co-treated with Phenylmercuric Acetate co-treated with dorsomorphin co-treated with 4-(5-benzo(1,3)dioxol-5-yl-4-pyridin-2-yl-1H-imidazol-2-yl)benzamide] results in decreased expression of KCNQ1 mRNA (PMID 27188386)
- [NOG protein co-treated with Valproic Acid co-treated with dorsomorphin co-treated with 4-(5-benzo(1,3)dioxol-5-yl-4-pyridin-2-yl-1H-imidazol-2-yl)benzamide] results in increased expression of KCNQ1 mRNA (PMID 27188386)
- [NOG protein co-treated with mercuric bromide co-treated with dorsomorphin co-treated with 4-(5-benzo(1,3)dioxol-5-yl-4-pyridin-2-yl-1H-imidazol-2-yl)benzamide] results in decreased expression of KCNQ2 mRNA (PMID 27188386)
- [NOG protein co-treated with Phenylmercuric Acetate co-treated with dorsomorphin co-treated with 4-(5-benzo(1,3)dioxol-5-yl-4-pyridin-2-yl-1H-imidazol-2-yl)benzamide] results in decreased expression of KCNQ2 mRNA (PMID 27188386)
- [NOG protein co-treated with trichostatin A co-treated with dorsomorphin co-treated with 4-(5-benzo(1,3)dioxol-5-yl-4-pyridin-2-yl-1H-imidazol-2-yl)benzamide] results in decreased expression of KCNS3 mRNA (PMID 27188386)
- [NOG protein co-treated with Valproic Acid co-treated with dorsomorphin co-treated with 4-(5-benzo(1,3)dioxol-5-yl-4-pyridin-2-yl-1H-imidazol-2-yl)benzamide] results in increased expression of KCNS3 mRNA (PMID 27188386)
- [NOG protein co-treated with entinostat co-treated with dorsomorphin co-treated with 4-(5-benzo(1,3)dioxol-5-yl-4-pyridin-2-yl-1H-imidazol-2-yl)benzamide] results in decreased expression of KCNT2 mRNA (PMID 27188386)
- [NOG protein co-treated with Panobinostat co-treated with dorsomorphin co-treated with 4-(5-benzo(1,3)dioxol-5-yl-4-pyridin-2-yl-1H-imidazol-2-yl)benzamide] results in increased expression of KCNV1 mRNA (PMID 27188386)
- [NOG protein co-treated with trichostatin A co-treated with dorsomorphin co-treated with 4-(5-benzo(1,3)dioxol-5-yl-4-pyridin-2-yl-1H-imidazol-2-yl)benzamide] results in increased expression of KCNV1 mRNA (PMID 27188386)
- [NOG protein co-treated with Valproic Acid co-treated with dorsomorphin co-treated with 4-(5-benzo(1,3)dioxol-5-yl-4-pyridin-2-yl-1H-imidazol-2-yl)benzamide] results in increased expression of KCNV1 mRNA (PMID 27188386)
- [NOG protein co-treated with Phenylmercuric Acetate co-treated with dorsomorphin co-treated with 4-(5-benzo(1,3)dioxol-5-yl-4-pyridin-2-yl-1H-imidazol-2-yl)benzamide] results in decreased expression of KCP mRNA (PMID 27188386)
- [NOG protein co-treated with mercuric bromide co-treated with dorsomorphin co-treated with 4-(5-benzo(1,3)dioxol-5-yl-4-pyridin-2-yl-1H-imidazol-2-yl)benzamide] results in increased expression of KCTD1 mRNA (PMID 27188386)
- [NOG protein co-treated with Panobinostat co-treated with dorsomorphin co-treated with 4-(5-benzo(1,3)dioxol-5-yl-4-pyridin-2-yl-1H-imidazol-2-yl)benzamide] results in increased expression of KCTD1 mRNA (PMID 27188386)
- [NOG protein co-treated with Phenylmercuric Acetate co-treated with dorsomorphin co-treated with 4-(5-benzo(1,3)dioxol-5-yl-4-pyridin-2-yl-1H-imidazol-2-yl)benzamide] results in increased expression of KCTD1 mRNA (PMID 27188386)
- [NOG protein co-treated with trichostatin A co-treated with dorsomorphin co-treated with 4-(5-benzo(1,3)dioxol-5-yl-4-pyridin-2-yl-1H-imidazol-2-yl)benzamide] results in increased expression of KCTD1 mRNA (PMID 27188386)
- [NOG protein co-treated with Valproic Acid co-treated with dorsomorphin co-treated with 4-(5-benzo(1,3)dioxol-5-yl-4-pyridin-2-yl-1H-imidazol-2-yl)benzamide] results in increased expression of KCTD1 mRNA (PMID 27188386)
- [NOG protein co-treated with Valproic Acid co-treated with dorsomorphin co-treated with 4-(5-benzo(1,3)dioxol-5-yl-4-pyridin-2-yl-1H-imidazol-2-yl)benzamide] results in decreased expression of KCTD11 mRNA (PMID 27188386)
- [NOG protein co-treated with entinostat co-treated with dorsomorphin co-treated with 4-(5-benzo(1,3)dioxol-5-yl-4-pyridin-2-yl-1H-imidazol-2-yl)benzamide] results in increased expression of KCTD12 mRNA (PMID 27188386)
- [NOG protein co-treated with mercuric bromide co-treated with dorsomorphin co-treated with 4-(5-benzo(1,3)dioxol-5-yl-4-pyridin-2-yl-1H-imidazol-2-yl)benzamide] results in increased expression of KCTD12 mRNA (PMID 27188386)
- [NOG protein co-treated with Panobinostat co-treated with dorsomorphin co-treated with 4-(5-benzo(1,3)dioxol-5-yl-4-pyridin-2-yl-1H-imidazol-2-yl)benzamide] results in increased expression of KCTD12 mRNA (PMID 27188386)
- [NOG protein co-treated with Phenylmercuric Acetate co-treated with dorsomorphin co-treated with 4-(5-benzo(1,3)dioxol-5-yl-4-pyridin-2-yl-1H-imidazol-2-yl)benzamide] results in increased expression of KCTD12 mRNA (PMID 27188386)
- [NOG protein co-treated with trichostatin A co-treated with dorsomorphin co-treated with 4-(5-benzo(1,3)dioxol-5-yl-4-pyridin-2-yl-1H-imidazol-2-yl)benzamide] results in increased expression of KCTD12 mRNA (PMID 27188386)
- [NOG protein co-treated with Valproic Acid co-treated with dorsomorphin co-treated with 4-(5-benzo(1,3)dioxol-5-yl-4-pyridin-2-yl-1H-imidazol-2-yl)benzamide] results in increased expression of KCTD12 mRNA (PMID 27188386)
- [NOG protein co-treated with Vorinostat co-treated with dorsomorphin co-treated with 4-(5-benzo(1,3)dioxol-5-yl-4-pyridin-2-yl-1H-imidazol-2-yl)benzamide] results in increased expression of KCTD12 mRNA (PMID 27188386)
- [NOG protein co-treated with entinostat co-treated with dorsomorphin co-treated with 4-(5-benzo(1,3)dioxol-5-yl-4-pyridin-2-yl-1H-imidazol-2-yl)benzamide] results in increased expression of KCTD14 mRNA (PMID 27188386)
- [NOG protein co-treated with Phenylmercuric Acetate co-treated with dorsomorphin co-treated with 4-(5-benzo(1,3)dioxol-5-yl-4-pyridin-2-yl-1H-imidazol-2-yl)benzamide] results in decreased expression of KCTD14 mRNA (PMID 27188386)
- [NOG protein co-treated with Valproic Acid co-treated with dorsomorphin co-treated with 4-(5-benzo(1,3)dioxol-5-yl-4-pyridin-2-yl-1H-imidazol-2-yl)benzamide] results in increased expression of KCTD14 mRNA (PMID 27188386)
- [NOG protein co-treated with Valproic Acid co-treated with dorsomorphin co-treated with 4-(5-benzo(1,3)dioxol-5-yl-4-pyridin-2-yl-1H-imidazol-2-yl)benzamide] results in decreased expression of KCTD15 mRNA (PMID 27188386)
- [NOG protein co-treated with Phenylmercuric Acetate co-treated with dorsomorphin co-treated with 4-(5-benzo(1,3)dioxol-5-yl-4-pyridin-2-yl-1H-imidazol-2-yl)benzamide] results in increased expression of KDELR2 mRNA (PMID 27188386)
- [NOG protein co-treated with trichostatin A co-treated with dorsomorphin co-treated with 4-(5-benzo(1,3)dioxol-5-yl-4-pyridin-2-yl-1H-imidazol-2-yl)benzamide] results in increased expression of KDELR2 mRNA (PMID 27188386)
- [NOG protein co-treated with Valproic Acid co-treated with dorsomorphin co-treated with 4-(5-benzo(1,3)dioxol-5-yl-4-pyridin-2-yl-1H-imidazol-2-yl)benzamide] results in increased expression of KDELR2 mRNA (PMID 27188386)
- [NOG protein co-treated with Valproic Acid co-treated with dorsomorphin co-treated with 4-(5-benzo(1,3)dioxol-5-yl-4-pyridin-2-yl-1H-imidazol-2-yl)benzamide] results in increased expression of KDF1 mRNA (PMID 27188386)
- [NOG protein co-treated with Phenylmercuric Acetate co-treated with dorsomorphin co-treated with 4-(5-benzo(1,3)dioxol-5-yl-4-pyridin-2-yl-1H-imidazol-2-yl)benzamide] results in decreased expression of KDM2B mRNA (PMID 27188386)
- [NOG protein co-treated with Valproic Acid co-treated with dorsomorphin co-treated with 4-(5-benzo(1,3)dioxol-5-yl-4-pyridin-2-yl-1H-imidazol-2-yl)benzamide] results in decreased expression of KDM2B mRNA (PMID 27188386)
- [NOG protein co-treated with Valproic Acid co-treated with dorsomorphin co-treated with 4-(5-benzo(1,3)dioxol-5-yl-4-pyridin-2-yl-1H-imidazol-2-yl)benzamide] results in decreased expression of KDM4B mRNA (PMID 27188386)
- [NOG protein co-treated with Phenylmercuric Acetate co-treated with dorsomorphin co-treated with 4-(5-benzo(1,3)dioxol-5-yl-4-pyridin-2-yl-1H-imidazol-2-yl)benzamide] results in increased expression of KDM4C mRNA (PMID 27188386)
- [NOG protein co-treated with Valproic Acid co-treated with dorsomorphin co-treated with 4-(5-benzo(1,3)dioxol-5-yl-4-pyridin-2-yl-1H-imidazol-2-yl)benzamide] results in increased expression of KDM4C mRNA (PMID 27188386)
- [NOG protein co-treated with Phenylmercuric Acetate co-treated with dorsomorphin co-treated with 4-(5-benzo(1,3)dioxol-5-yl-4-pyridin-2-yl-1H-imidazol-2-yl)benzamide] results in decreased expression of KDM4D mRNA (PMID 27188386)
- [NOG protein co-treated with Valproic Acid co-treated with dorsomorphin co-treated with 4-(5-benzo(1,3)dioxol-5-yl-4-pyridin-2-yl-1H-imidazol-2-yl)benzamide] results in decreased expression of KDM4D mRNA (PMID 27188386)
- [NOG protein co-treated with Valproic Acid co-treated with dorsomorphin co-treated with 4-(5-benzo(1,3)dioxol-5-yl-4-pyridin-2-yl-1H-imidazol-2-yl)benzamide] results in decreased expression of KDM5C mRNA (PMID 27188386)
- [NOG protein co-treated with entinostat co-treated with dorsomorphin co-treated with 4-(5-benzo(1,3)dioxol-5-yl-4-pyridin-2-yl-1H-imidazol-2-yl)benzamide] results in decreased expression of KDM6B mRNA (PMID 27188386)
- [NOG protein co-treated with Valproic Acid co-treated with dorsomorphin co-treated with 4-(5-benzo(1,3)dioxol-5-yl-4-pyridin-2-yl-1H-imidazol-2-yl)benzamide] results in decreased expression of KDM6B mRNA (PMID 27188386)
- [NOG protein co-treated with Phenylmercuric Acetate co-treated with dorsomorphin co-treated with 4-(5-benzo(1,3)dioxol-5-yl-4-pyridin-2-yl-1H-imidazol-2-yl)benzamide] results in decreased expression of KDM7A mRNA (PMID 27188386)
- [NOG protein co-treated with Valproic Acid co-treated with dorsomorphin co-treated with 4-(5-benzo(1,3)dioxol-5-yl-4-pyridin-2-yl-1H-imidazol-2-yl)benzamide] results in decreased expression of KDM8 mRNA (PMID 27188386)
- [NOG protein co-treated with belinostat co-treated with dorsomorphin co-treated with 4-(5-benzo(1,3)dioxol-5-yl-4-pyridin-2-yl-1H-imidazol-2-yl)benzamide] results in increased expression of KDR mRNA (PMID 27188386)
- [NOG protein co-treated with entinostat co-treated with dorsomorphin co-treated with 4-(5-benzo(1,3)dioxol-5-yl-4-pyridin-2-yl-1H-imidazol-2-yl)benzamide] results in increased expression of KDR mRNA (PMID 27188386)
- [NOG protein co-treated with Panobinostat co-treated with dorsomorphin co-treated with 4-(5-benzo(1,3)dioxol-5-yl-4-pyridin-2-yl-1H-imidazol-2-yl)benzamide] results in increased expression of KDR mRNA (PMID 27188386)
- [NOG protein co-treated with Vorinostat co-treated with dorsomorphin co-treated with 4-(5-benzo(1,3)dioxol-5-yl-4-pyridin-2-yl-1H-imidazol-2-yl)benzamide] results in increased expression of KDR mRNA (PMID 27188386)
- [NOG protein co-treated with Mercuric Chloride co-treated with dorsomorphin co-treated with 4-(5-benzo(1,3)dioxol-5-yl-4-pyridin-2-yl-1H-imidazol-2-yl)benzamide] results in increased expression of KDSR mRNA (PMID 27188386)
- [NOG protein co-treated with Phenylmercuric Acetate co-treated with dorsomorphin co-treated with 4-(5-benzo(1,3)dioxol-5-yl-4-pyridin-2-yl-1H-imidazol-2-yl)benzamide] results in increased expression of KDSR mRNA (PMID 27188386)
- [NOG protein co-treated with mercuric bromide co-treated with dorsomorphin co-treated with 4-(5-benzo(1,3)dioxol-5-yl-4-pyridin-2-yl-1H-imidazol-2-yl)benzamide] results in increased expression of KEAP1 mRNA (PMID 27188386)
- [NOG protein co-treated with p-Chloromercuribenzoic Acid co-treated with dorsomorphin co-treated with 4-(5-benzo(1,3)dioxol-5-yl-4-pyridin-2-yl-1H-imidazol-2-yl)benzamide] results in increased expression of KEAP1 mRNA (PMID 27188386)
- [NOG protein co-treated with Phenylmercuric Acetate co-treated with dorsomorphin co-treated with 4-(5-benzo(1,3)dioxol-5-yl-4-pyridin-2-yl-1H-imidazol-2-yl)benzamide] results in increased expression of KEAP1 mRNA (PMID 27188386)
- [NOG protein co-treated with Phenylmercuric Acetate co-treated with dorsomorphin co-treated with 4-(5-benzo(1,3)dioxol-5-yl-4-pyridin-2-yl-1H-imidazol-2-yl)benzamide] results in increased expression of KHDRBS1 mRNA (PMID 27188386)
- [NOG protein co-treated with Valproic Acid co-treated with dorsomorphin co-treated with 4-(5-benzo(1,3)dioxol-5-yl-4-pyridin-2-yl-1H-imidazol-2-yl)benzamide] results in increased expression of KHK mRNA (PMID 27188386)
- [NOG protein co-treated with methylmercuric chloride co-treated with dorsomorphin co-treated with 4-(5-benzo(1,3)dioxol-5-yl-4-pyridin-2-yl-1H-imidazol-2-yl)benzamide] results in increased expression of KHSRP mRNA (PMID 27188386)
- [NOG protein co-treated with belinostat co-treated with dorsomorphin co-treated with 4-(5-benzo(1,3)dioxol-5-yl-4-pyridin-2-yl-1H-imidazol-2-yl)benzamide] results in increased expression of KIAA0040 mRNA (PMID 27188386)
- [NOG protein co-treated with entinostat co-treated with dorsomorphin co-treated with 4-(5-benzo(1,3)dioxol-5-yl-4-pyridin-2-yl-1H-imidazol-2-yl)benzamide] results in increased expression of KIAA0040 mRNA (PMID 27188386)
- [NOG protein co-treated with Panobinostat co-treated with dorsomorphin co-treated with 4-(5-benzo(1,3)dioxol-5-yl-4-pyridin-2-yl-1H-imidazol-2-yl)benzamide] results in increased expression of KIAA0040 mRNA (PMID 27188386)
- [NOG protein co-treated with Valproic Acid co-treated with dorsomorphin co-treated with 4-(5-benzo(1,3)dioxol-5-yl-4-pyridin-2-yl-1H-imidazol-2-yl)benzamide] results in increased expression of KIAA0040 mRNA (PMID 27188386)
- [NOG protein co-treated with Phenylmercuric Acetate co-treated with dorsomorphin co-treated with 4-(5-benzo(1,3)dioxol-5-yl-4-pyridin-2-yl-1H-imidazol-2-yl)benzamide] results in increased expression of KIAA0319 mRNA (PMID 27188386)
- [NOG protein co-treated with Valproic Acid co-treated with dorsomorphin co-treated with 4-(5-benzo(1,3)dioxol-5-yl-4-pyridin-2-yl-1H-imidazol-2-yl)benzamide] results in increased expression of KIAA0408 mRNA (PMID 27188386)
- [NOG protein co-treated with Valproic Acid co-treated with dorsomorphin co-treated with 4-(5-benzo(1,3)dioxol-5-yl-4-pyridin-2-yl-1H-imidazol-2-yl)benzamide] results in increased expression of KIAA0930 mRNA (PMID 27188386)
- [NOG protein co-treated with Valproic Acid co-treated with dorsomorphin co-treated with 4-(5-benzo(1,3)dioxol-5-yl-4-pyridin-2-yl-1H-imidazol-2-yl)benzamide] results in decreased expression of KIAA1191 mRNA (PMID 27188386)
- [NOG protein co-treated with entinostat co-treated with dorsomorphin co-treated with 4-(5-benzo(1,3)dioxol-5-yl-4-pyridin-2-yl-1H-imidazol-2-yl)benzamide] results in increased expression of KIAA1217 mRNA (PMID 27188386)
- [NOG protein co-treated with mercuric bromide co-treated with dorsomorphin co-treated with 4-(5-benzo(1,3)dioxol-5-yl-4-pyridin-2-yl-1H-imidazol-2-yl)benzamide] results in increased expression of KIAA1217 mRNA (PMID 27188386)
- [NOG protein co-treated with Phenylmercuric Acetate co-treated with dorsomorphin co-treated with 4-(5-benzo(1,3)dioxol-5-yl-4-pyridin-2-yl-1H-imidazol-2-yl)benzamide] results in increased expression of KIAA1217 mRNA (PMID 27188386)
- [NOG protein co-treated with Panobinostat co-treated with dorsomorphin co-treated with 4-(5-benzo(1,3)dioxol-5-yl-4-pyridin-2-yl-1H-imidazol-2-yl)benzamide] results in decreased expression of KIAA1549 mRNA (PMID 27188386)
- [NOG protein co-treated with belinostat co-treated with dorsomorphin co-treated with 4-(5-benzo(1,3)dioxol-5-yl-4-pyridin-2-yl-1H-imidazol-2-yl)benzamide] results in decreased expression of KIAA1549L mRNA (PMID 27188386)
- [NOG protein co-treated with Phenylmercuric Acetate co-treated with dorsomorphin co-treated with 4-(5-benzo(1,3)dioxol-5-yl-4-pyridin-2-yl-1H-imidazol-2-yl)benzamide] results in decreased expression of KIAA1549L mRNA (PMID 27188386)
- [NOG protein co-treated with trichostatin A co-treated with dorsomorphin co-treated with 4-(5-benzo(1,3)dioxol-5-yl-4-pyridin-2-yl-1H-imidazol-2-yl)benzamide] results in decreased expression of KIAA1671 mRNA (PMID 27188386)
- [NOG protein co-treated with Panobinostat co-treated with dorsomorphin co-treated with 4-(5-benzo(1,3)dioxol-5-yl-4-pyridin-2-yl-1H-imidazol-2-yl)benzamide] results in increased expression of KIAA1755 mRNA (PMID 27188386)
- [NOG protein co-treated with trichostatin A co-treated with dorsomorphin co-treated with 4-(5-benzo(1,3)dioxol-5-yl-4-pyridin-2-yl-1H-imidazol-2-yl)benzamide] results in increased expression of KIAA1755 mRNA (PMID 27188386)
- [NOG protein co-treated with Vorinostat co-treated with dorsomorphin co-treated with 4-(5-benzo(1,3)dioxol-5-yl-4-pyridin-2-yl-1H-imidazol-2-yl)benzamide] results in increased expression of KIAA1755 mRNA (PMID 27188386)
- [NOG protein co-treated with trichostatin A co-treated with dorsomorphin co-treated with 4-(5-benzo(1,3)dioxol-5-yl-4-pyridin-2-yl-1H-imidazol-2-yl)benzamide] results in decreased expression of KIAA1958 mRNA (PMID 27188386)
- [NOG protein co-treated with Valproic Acid co-treated with dorsomorphin co-treated with 4-(5-benzo(1,3)dioxol-5-yl-4-pyridin-2-yl-1H-imidazol-2-yl)benzamide] results in decreased expression of KIAA1958 mRNA (PMID 27188386)
- [NOG protein co-treated with Phenylmercuric Acetate co-treated with dorsomorphin co-treated with 4-(5-benzo(1,3)dioxol-5-yl-4-pyridin-2-yl-1H-imidazol-2-yl)benzamide] results in decreased expression of KICS2 mRNA (PMID 27188386)
- [NOG protein co-treated with Phenylmercuric Acetate co-treated with dorsomorphin co-treated with 4-(5-benzo(1,3)dioxol-5-yl-4-pyridin-2-yl-1H-imidazol-2-yl)benzamide] results in increased expression of KIDINS220 mRNA (PMID 27188386)
- [NOG protein co-treated with Phenylmercuric Acetate co-treated with dorsomorphin co-treated with 4-(5-benzo(1,3)dioxol-5-yl-4-pyridin-2-yl-1H-imidazol-2-yl)benzamide] results in decreased expression of KIF13A mRNA (PMID 27188386)
- [NOG protein co-treated with trichostatin A co-treated with dorsomorphin co-treated with 4-(5-benzo(1,3)dioxol-5-yl-4-pyridin-2-yl-1H-imidazol-2-yl)benzamide] results in decreased expression of KIF13A mRNA (PMID 27188386)
- [NOG protein co-treated with Valproic Acid co-treated with dorsomorphin co-treated with 4-(5-benzo(1,3)dioxol-5-yl-4-pyridin-2-yl-1H-imidazol-2-yl)benzamide] results in decreased expression of KIF13A mRNA (PMID 27188386)
- [NOG protein co-treated with Vorinostat co-treated with dorsomorphin co-treated with 4-(5-benzo(1,3)dioxol-5-yl-4-pyridin-2-yl-1H-imidazol-2-yl)benzamide] results in decreased expression of KIF13A mRNA (PMID 27188386)
- [NOG protein co-treated with entinostat co-treated with dorsomorphin co-treated with 4-(5-benzo(1,3)dioxol-5-yl-4-pyridin-2-yl-1H-imidazol-2-yl)benzamide] results in decreased expression of KIF15 mRNA (PMID 27188386)
- [NOG protein co-treated with Phenylmercuric Acetate co-treated with dorsomorphin co-treated with 4-(5-benzo(1,3)dioxol-5-yl-4-pyridin-2-yl-1H-imidazol-2-yl)benzamide] results in decreased expression of KIF15 mRNA (PMID 27188386)
- [NOG protein co-treated with Valproic Acid co-treated with dorsomorphin co-treated with 4-(5-benzo(1,3)dioxol-5-yl-4-pyridin-2-yl-1H-imidazol-2-yl)benzamide] results in increased expression of KIF16B mRNA (PMID 27188386)
- [NOG protein co-treated with trichostatin A co-treated with dorsomorphin co-treated with 4-(5-benzo(1,3)dioxol-5-yl-4-pyridin-2-yl-1H-imidazol-2-yl)benzamide] results in decreased expression of KIF18A mRNA (PMID 27188386)
- [NOG protein co-treated with entinostat co-treated with dorsomorphin co-treated with 4-(5-benzo(1,3)dioxol-5-yl-4-pyridin-2-yl-1H-imidazol-2-yl)benzamide] results in increased expression of KIF1A mRNA (PMID 27188386)
- [NOG protein co-treated with mercuric bromide co-treated with dorsomorphin co-treated with 4-(5-benzo(1,3)dioxol-5-yl-4-pyridin-2-yl-1H-imidazol-2-yl)benzamide] results in increased expression of KIF1A mRNA (PMID 27188386)
- [NOG protein co-treated with methylmercuric chloride co-treated with dorsomorphin co-treated with 4-(5-benzo(1,3)dioxol-5-yl-4-pyridin-2-yl-1H-imidazol-2-yl)benzamide] results in increased expression of KIF1A mRNA (PMID 27188386)
- [NOG protein co-treated with p-Chloromercuribenzoic Acid co-treated with dorsomorphin co-treated with 4-(5-benzo(1,3)dioxol-5-yl-4-pyridin-2-yl-1H-imidazol-2-yl)benzamide] results in increased expression of KIF1A mRNA (PMID 27188386)
- [NOG protein co-treated with Phenylmercuric Acetate co-treated with dorsomorphin co-treated with 4-(5-benzo(1,3)dioxol-5-yl-4-pyridin-2-yl-1H-imidazol-2-yl)benzamide] results in increased expression of KIF1A mRNA (PMID 27188386)
- [NOG protein co-treated with trichostatin A co-treated with dorsomorphin co-treated with 4-(5-benzo(1,3)dioxol-5-yl-4-pyridin-2-yl-1H-imidazol-2-yl)benzamide] results in decreased expression of KIF21A mRNA (PMID 27188386)
- [NOG protein co-treated with Phenylmercuric Acetate co-treated with dorsomorphin co-treated with 4-(5-benzo(1,3)dioxol-5-yl-4-pyridin-2-yl-1H-imidazol-2-yl)benzamide] results in decreased expression of KIF21B mRNA (PMID 27188386)
- [NOG protein co-treated with p-Chloromercuribenzoic Acid co-treated with dorsomorphin co-treated with 4-(5-benzo(1,3)dioxol-5-yl-4-pyridin-2-yl-1H-imidazol-2-yl)benzamide] results in increased expression of KIF25-AS1 mRNA (PMID 27188386)
